EC 2.7.1.178: 2-dehydro-3-deoxyglucono/galactono-kinase (BRENDA)
Reaction: ATP + 2-dehydro-3-deoxy-D-galactonate = ADP + 2-dehydro-3-deoxy-6-phospho-D-galactonate
Class: Transferases > Transferring phosphorus-containing groups > Phosphotransferases with an alcohol group as acceptor
Synonyms: 2-keto-3-deoxy-D-gluconate kinase, 2-keto-3-deoxygalactonate kinase, 2-keto-3-deoxygluconate kinase, 2-keto-3-deoxyglucononate kinase, HVO_0549, HVO_A0328, KDG kinase, KDGK, KDGK-1, KDGK-2, SSO3195
BRENDA pathways: Entner Doudoroff pathway; degradation of sugar acids; sulfated glycosaminoglycan metabolism
KEGG pathways: Galactose metabolism; Microbial metabolism in diverse environments; Pentose phosphate pathway
MetaCyc pathways: 3,6-anhydro-alpha-L-galactopyranose degradation; 4-deoxy-L-threo-hex-4-enopyranuronate degradation; D-fructuronate degradation; D-galactonate degradation; D-galacturonate degradation I; Entner-Doudoroff pathway III (semi-phosphorylative); L-glucose degradation; alginate degradation

Protein in Saccharolobus solfataricus: kdgK (Q97U29) [Kim 2006, Kim 2008, Potter 2008, Lamble 2005, Kouril 2013]
Reaction and mechanism in Saccharolobus solfataricus: ATP + 2-dehydro-3-deoxy-D-galactonate = ADP + 2-dehydro-3-deoxy-6-phospho-D-galactonate ((2)) [Lamble 2005]; ATP + 2-dehydro-3-deoxy-D-gluconate = ADP + 2-dehydro-3-deoxy-6-phospho-D-gluconate ((1)) [Lamble 2005]
Natural substrates and products in Saccharolobus solfataricus: ATP + 2-dehydro-3-deoxy-D-gluconate -> ADP + 6-phospho-2-dehydro-3-deoxy-D-gluconate (the enzyme from the archaeon Sulfolobus solfataricus is involved in glucose catabolism via the branched variant of the EntnerDoudoroff pathway) [Kim 2006]; ATP + 2-dehydro-3-deoxy-D-galactonate -> ADP + 2-dehydro-3-deoxy-D-galactonate 6-phosphate [Lamble 2005]; ATP + 2-dehydro-3-deoxy-D-gluconate -> ADP + 6-phospho-2-dehydro-3-deoxy-D-gluconate [Lamble 2005]; ATP + 2-dehydro-3-deoxy-D-gluconate -> ADP + 6-phospho-2-dehydro-3-deoxy-D-gluconate (a key enzyme in the semiphosphorylative Entner-Doudoroff pathway in archaea) [Kouril 2013]; ATP + 2-dehydro-3-deoxy-D-gluconate -> ADP + 2-dehydro-3-deoxy-6-phospho-D-gluconate [Kouril 2013]
Substrates and products in Saccharolobus solfataricus: ATP + 2-dehydro-3-deoxy-D-gluconate -> ADP + 6-phospho-2-dehydro-3-deoxy-D-gluconate [Kim 2006, Kouril 2013]; no activity with 2-dehydro-D-gluconate or 5-dehydro-D-gluconate [Kim 2006]; ATP + 2-dehydro-3-deoxy-D-galactonate -> ADP + 2-dehydro-3-deoxy-D-galactonate 6-phosphate (2-dehydro-3-deoxy-D-gluconate and 2-dehydro-3-deoxy-D-galactonate are phosphorylated with similar catalytic efficiency) [Lamble 2005]; ATP + 2-dehydro-3-deoxy-D-gluconate -> ADP + 6-phospho-2-dehydro-3-deoxy-D-gluconate (2-dehydro-3-deoxy-D-gluconate and 2-dehydro-3-deoxy-D-galactonate are phosphorylated with similar catalytic efficiency) [Lamble 2005]
KM in Saccharolobus solfataricus: 0.14 mM for 2-dehydro-3-deoxy-D-gluconate (pH 7.2, 60°C) [Kim 2006]; 2.8 mM for ATP (pH 7.5, 60°C) [Lamble 2005]; 3.6 mM for 2-dehydro-3-deoxy-D-gluconate (pH 7.5, 60°C) [Lamble 2005]; 8.1 mM for 2-dehydro-3-deoxy-D-galactonate (pH 7.5, 60°C) [Lamble 2005]
kcat in Saccharolobus solfataricus: 60.8 s-1 for 2-dehydro-3-deoxy-D-gluconate (pH 7.2, 60°C) [Kim 2006]; 3.8 s-1 for ATP (pH 7.5, 60°C) [Lamble 2005]; 5 s-1 for 2-dehydro-3-deoxy-D-gluconate (pH 7.5, 60°C) [Lamble 2005]; 5.4 s-1 for 2-dehydro-3-deoxy-D-galactonate (pH 7.5, 60°C) [Lamble 2005]
kcat/KM in Saccharolobus solfataricus: 434 mM-1 s-1 for 2-dehydro-3-deoxy-D-gluconate (pH 7.2, 60°C) [Kim 2006]; 0.7 mM-1 s-1 for 2-dehydro-3-deoxy-D-galactonate (pH 7.5, 60°C) [Lamble 2005]; 1.4 mM-1 s-1 for ATP (pH 7.5, 60°C) [Lamble 2005]; 1.4 mM-1 s-1 for 2-dehydro-3-deoxy-D-gluconate (pH 7.5, 60°C) [Lamble 2005]
Function in Saccharolobus solfataricus: malfunction (a 2-keto-3-deoxygluconate kinase deletion strain reveals no difference in glycolytic growth compared with the reference strain) [Kouril 2013]
Subunits in Saccharolobus solfataricus: homodimer (2 * 43000, SDS-PAGE) [Kim 2006]; homodimer (2 * 34874, calculated from sequence) [Kim 2006]; x * 34875, calculated from sequence [Lamble 2005]; x * 37513, mass spectrometric analysis [Lamble 2005]
Molecular weight in Saccharolobus solfataricus: 34874 Da (2 * 34874, calculated from sequence) [Kim 2006]; 43000 Da (2 * 43000, SDS-PAGE) [Kim 2006]; 72000 Da (gel filtration) [Kim 2006]; 34875 Da (x * 34875, calculated from sequence) [Lamble 2005]; 37513 Da (x * 37513, mass spectrometric analysis) [Lamble 2005]
pH optimum in Saccharolobus solfataricus: 7-8 [Kim 2006]; 7.2 (assay at) [Kim 2006, Kim 2008]; 7.5 (assay at) [Lamble 2005]
Temperature optimum in Saccharolobus solfataricus: 60 °C (assay at) [Kim 2006, Kim 2008, Lamble 2005]; 70-80 °C [Kim 2006]
pI in Saccharolobus solfataricus: 6.1 (calculated from sequence) [Kim 2006]
Thermal stability in Saccharolobus solfataricus: 80 °C (deactivated above) [Kim 2006]
Crystal structure in Saccharolobus solfataricus: sitting drop vapour diffusion method, crystallized in 0.1 M sodium acetate pH 4.1 and 1.4 M NaCl. The crystal structure of apoenzyme is solved by molecular replacement to a resolution of 2.0 A and a ternary complex with 2-dehydro-3-deoxygluconate and an ATP analogue is resolved at 2.1 A. The complex suggests that the structural basis for the enzymes ability to phosphorylate 2-oxo-3-deoxygluconate and 2-dehydro-3-deoxygalactonate is derived from a subtle repositioning of residues that are conserved in homologous nonpromiscuous kinases [Potter 2008]
Cloning in Saccharolobus solfataricus: expression in Escherichia coli [Kim 2006, Potter 2008, Lamble 2005]; produced as inclusion bodies in Escherichia coli when polyhistidine is used as a fusion tag. To reduce inclusion body formation in Escherichia coli, the enzyme is fused with three partners, thioredoxin, glutathione-S-transferase, and N-utilization substance A. With the use of fusion-partners, the solubility of the archaeal protein is remarkably enhanced, and the soluble fraction of the recombinant protein is increased in this order: thioredoxin > glutathione-S-transferase > N-utilization substance A. In the case of recombinant enzyme, the enzyme activity of the Trx-fused protein is 200-fold higher than that of the polyhistidine-fusion protein [Kim 2008]
Names used in Saccharolobus solfataricus: KDGK [Kim 2006, Kim 2008, Kouril 2013]; SSO3195 [Kim 2006]; 2-keto-3-deoxy-D-gluconate kinase [Kim 2008]; KDG kinase [Lamble 2005]; 2-keto-3-deoxygluconate kinase [Kouril 2013]

Protein in Haloferax volcanii: kdgK2 (D4GR05), kdgK1 (D4GSE6) [Pickl 2014]
Natural substrates and products in Haloferax volcanii: ATP + 2-dehydro-3-deoxy-D-galactonate -> ADP + 2-dehydro-3-deoxy-6-phospho-D-galactonate [Pickl 2014]; ATP + 2-dehydro-3-deoxy-D-gluconate -> ADP + 2-dehydro-3-deoxy-6-phospho-D-gluconate [Pickl 2014]
Function in Haloferax volcanii: metabolism (KDGK-1 represents the functional constitutively expressed 2-keto-3-deoxygluconate kinase in glucose degradation, whereas KDGK-2 is an inducible 2-keto-3-deoxygalactonate kinase likely involved in D-galactose catabolism) [Pickl 2014]
Names used in Haloferax volcanii: 2-keto-3-deoxygalactonate kinase [Pickl 2014]; 2-keto-3-deoxygluconate kinase [Pickl 2014]; HVO_0549 (locus name) [Pickl 2014]; HVO_A0328 (locus name) [Pickl 2014]; KDGK-1 [Pickl 2014]; KDGK-2 [Pickl 2014]

Protein in Defluviitalea phaphyphila: studied in [Ji 2015]
Natural substrates and products in Defluviitalea phaphyphila: ATP + 2-dehydro-3-deoxy-D-gluconate -> ADP + 2-dehydro-3-deoxy-6-phospho-D-gluconate [Ji 2015]
Purification in Defluviitalea phaphyphila: HiPrep column chromatography and Sephacryl S-200 gel filtration [Ji 2015]
Names used in Defluviitalea phaphyphila: 2-keto-3-deoxy-D-gluconate kinase [Ji 2015]; 2-keto-3-deoxyglucononate kinase [Ji 2015]; KDG kinase [Ji 2015]; KDGK [Ji 2015]

Protein in Saccharolobus solfataricus P2: kdgK (Q97U29) [Kim 2006, Kouril 2013]
Natural substrates and products in Saccharolobus solfataricus P2: ATP + 2-dehydro-3-deoxy-D-gluconate -> ADP + 6-phospho-2-dehydro-3-deoxy-D-gluconate (the enzyme from the archaeon Sulfolobus solfataricus is involved in glucose catabolism via the branched variant of the EntnerDoudoroff pathway) [Kim 2006]; ATP + 2-dehydro-3-deoxy-D-gluconate -> ADP + 6-phospho-2-dehydro-3-deoxy-D-gluconate (a key enzyme in the semiphosphorylative Entner-Doudoroff pathway in archaea) [Kouril 2013]; ATP + 2-dehydro-3-deoxy-D-gluconate -> ADP + 2-dehydro-3-deoxy-6-phospho-D-gluconate [Kouril 2013]
Substrates and products in Saccharolobus solfataricus P2: ATP + 2-dehydro-3-deoxy-D-gluconate -> ADP + 6-phospho-2-dehydro-3-deoxy-D-gluconate [Kim 2006, Kouril 2013]; no activity with 2-dehydro-D-gluconate or 5-dehydro-D-gluconate [Kim 2006]

References:
[Kim 2006] Kim, S.; Lee, S.B. Characterization of Sulfolobus solfataricus 2-keto-3-deoxy-D-gluconate kinase in the modified Entner-Doudoroff pathway (2006), Biosci. Biotechnol. Biochem., 70, 1308-1316.
[Kim 2008] Kim, S.; Lee, S.B. Soluble expression of archaeal proteins in Escherichia coli by using fusion-partners (2008), Protein Expr. Purif., 62, 116-119.
[Potter 2008] Potter, J.A.; Kerou, M.; Lamble, H.J.; Bull, S.D.; Hough, D.W.; Danson, M.J.; Taylor, G.L. The structure of Sulfolobus solfataricus 2-keto-3-deoxygluconate kinase (2008), Acta Crystallogr. Sect. D, 64, 1283-1287.
[Lamble 2005] Lamble, H.J.; Theodossis, A.; Milburn, C.C.; Taylor, G.L.;, Bull, S.D.; Hough, D.W.; Danson, M.J. Promiscuity in the part-phosphorylative Entner-Doudoroff pathway of the archaeon Sulfolobus solfataricus (2005), FEBS Lett., 579, 6865-6869.
[Kouril 2013] Kouril, T.; Wieloch, P.; Reimann, J.; Wagner, M.; Zaparty, M.; Albers, S.V.; Schomburg, D.; Ruoff, P.; Siebers, B. Unraveling the function of the two Entner-Doudoroff branches in the thermoacidophilic crenarchaeon Sulfolobus solfataricus P2 (2013), FEBS J., 280, 1126-1138.
[Ji 2015] Ji, S.; Wang, B.; Lu, M.; Li, F. Defluviitalea phaphyphila sp. nov., a novel thermophilic bacterium that degrades brown algae (2015), Appl. Environ. Microbiol., 82, 868-877.
[Pickl 2014] Pickl, A.; Johnsen, U.; Archer, R.; Schönheit, P. Identification and characterization of 2-keto-3-deoxygluconate kinase and 2-keto-3-deoxygalactonate kinase in the haloarchaeon Haloferax volcanii (2014), FEMS Microbiol. Lett., 361, 76-83.